Potential pathways for biosynthesis of IAA and secondary metabolites IGs and camalexin in plant and microbe
Insights into Auxin Signaling in Plant–Pathogen Interactions. Jing Fu, et al. Front Plant Sci. 2011;2:74. PMC3355572, F1

Potential pathways for biosynthesis of IAA and secondary metabolites IGs and camalexin in plant and microbe. The key intermediate product for each tryptophan (Trp)-dependent IAA biosynthesis pathway is boxed. Enzymes for which plant genes are identified are in blue; enzymes for which microbial genes are identified are in green; enzymes for which both plant and microbe genes are identified are in black. A question mark indicates that the enzyme is unknown. Dashed arrows indicate that the conversion needs to be accomplished in more than one step. IAM, indoleacetamide; IaaM, Trp-2-monooxygenase; AMI, amidohydrolase; IaaH, IAM hydrolase; IPA, indole-3-pyruvic acid; IPDC, indole-3-pyruvate decarboxylase; IAAld, indole-3-acetaldehyde; AAO, aldehyde oxidase; TAM, tryptamine; YUCCA, flavin monooxygenase (FMO)-like enzyme; IAOx, indole-3-acetaldoxime; IAN, indole-3-acetonitrile; NIT, nitrilase; TSO, Trp side-chain oxidase.

Automatic matches of the figure's words to Homo sapiens gene names (unchecked): TYRP1
